A mathematical model

Component membrane
  values: V = -81.18 millivolt, R = 8.3143 joule per mole kelvin, T = 310 kelvin, F = 96.4867 coulomb per millimole, Cm = 100 picoF, stim_start = 50 millisecond, stim_end = 50000 millisecond, stim_period = 1000 millisecond, stim_duration = 2 millisecond, stim_amplitude = -2000 picoA
  i_st = {stim_amplitude if time >= stim_start and time <= stim_end and time - stim_start - floor((time - stim_start) / stim_period) * stim_period <= stim_duration; otherwise 0}
  d(V)/dtime = (-(i_Na + i_K1 + i_to + i_Kur + i_Kr + i_Ks + i_B_Na + i_B_Ca + i_NaK + i_CaP + i_NaCa + i_Ca_L + i_st)) / Cm
Component fast_sodium_current
  values: g_Na = 7.8 nanoS per picoF
  i_Na = Cm * g_Na * m^3 * h * j * (V - E_Na)
  E_Na = R * T / F * ln(Na_o / Na_i)
Component fast_sodium_current_m_gate
  values: m = 0.002908
  alpha_m = {3.2 if V = -47.13; otherwise 0.32 * (V + 47.13) / (1 - exp((-0.1) * (V + 47.13)))}
  beta_m = 0.08 * exp((-V) / 11)
  m_inf = alpha_m / (alpha_m + beta_m)
  tau_m = 1 / (alpha_m + beta_m)
  d(m)/dtime = (m_inf - m) / tau_m
Component fast_sodium_current_h_gate
  values: h = 0.9649
  alpha_h = {0.135 * exp((V + 80) / (-6.8)) if V < -40; otherwise 0}
  beta_h = {3.56 * exp(0.079 * V) + 310000 * exp(0.35 * V) if V < -40; otherwise 1 / (0.13 * (1 + exp((V + 10.66) / (-11.1))))}
  h_inf = alpha_h / (alpha_h + beta_h)
  tau_h = 1 / (alpha_h + beta_h)
  d(h)/dtime = (h_inf - h) / tau_h
Component fast_sodium_current_j_gate
  values: j = 0.9775
  alpha_j = {((-127140) * exp(0.2444 * V) - 3.474e-05 * exp((-0.04391) * V)) * (V + 37.78) / (1 + exp(0.311 * (V + 79.23))) if V < -40; otherwise 0}
  beta_j = {0.1212 * exp((-0.01052) * V) / (1 + exp((-0.1378) * (V + 40.14))) if V < -40; otherwise 0.3 * exp((-2.535e-07) * V) / (1 + exp((-0.1) * (V + 32)))}
  j_inf = alpha_j / (alpha_j + beta_j)
  tau_j = 1 / (alpha_j + beta_j)
  d(j)/dtime = (j_inf - j) / tau_j
Component time_independent_potassium_current
  values: g_K1 = 0.09 nanoS per picoF
  E_K = R * T / F * ln(K_o / K_i)
  i_K1 = Cm * g_K1 * (V - E_K) / (1 + exp(0.07 * (V + 80)))
Component transient_outward_K_current
  values: K_Q10 = 3, g_to = 0.1652 nanoS per picoF
  i_to = Cm * g_to * oa^3 * oi * (V - E_K)
Component transient_outward_K_current_oa_gate
  values: oa = 0.03043
  alpha_oa = 0.65 * (exp((V - (-10)) / (-8.5)) + exp((V - (-10) - 40) / (-59)))^(-1)
  beta_oa = 0.65 * (2.5 + exp((V - (-10) + 72) / 17))^(-1)
  tau_oa = (alpha_oa + beta_oa)^(-1) / K_Q10
  oa_infinity = (1 + exp((V - (-10) + 10.47) / (-17.54)))^(-1)
  d(oa)/dtime = (oa_infinity - oa) / tau_oa
Component transient_outward_K_current_oi_gate
  values: oi = 0.9992
  alpha_oi = (18.53 + 1 * exp((V - (-10) + 103.7) / 10.95))^(-1)
  beta_oi = (35.56 + 1 * exp((V - (-10) - 8.74) / (-7.44)))^(-1)
  tau_oi = (alpha_oi + beta_oi)^(-1) / K_Q10
  oi_infinity = (1 + exp((V - (-10) + 33.1) / 5.3))^(-1)
  d(oi)/dtime = (oi_infinity - oi) / tau_oi
Component ultrarapid_delayed_rectifier_K_current
  g_Kur = 0.005 + 0.05 / (1 + exp((V - 15) / (-13)))
  i_Kur = Cm * g_Kur * ua^3 * ui * (V - E_K)
Component ultrarapid_delayed_rectifier_K_current_ua_gate
  values: ua = 0.004966
  alpha_ua = 0.65 * (exp((V - (-10)) / (-8.5)) + exp((V - (-10) - 40) / (-59)))^(-1)
  beta_ua = 0.65 * (2.5 + exp((V - (-10) + 72) / 17))^(-1)
  tau_ua = (alpha_ua + beta_ua)^(-1) / K_Q10
  ua_infinity = (1 + exp((V - (-10) + 20.3) / (-9.6)))^(-1)
  d(ua)/dtime = (ua_infinity - ua) / tau_ua
Component ultrarapid_delayed_rectifier_K_current_ui_gate
  values: ui = 0.9986
  alpha_ui = (21 + 1 * exp((V - (-10) - 195) / (-28)))^(-1)
  beta_ui = 1 / exp((V - (-10) - 168) / (-16))
  tau_ui = (alpha_ui + beta_ui)^(-1) / K_Q10
  ui_infinity = (1 + exp((V - (-10) - 109.45) / 27.48))^(-1)
  d(ui)/dtime = (ui_infinity - ui) / tau_ui
Component rapid_delayed_rectifier_K_current
  values: g_Kr = 0.0294118 nanoS per picoF
  i_Kr = Cm * g_Kr * xr * (V - E_K) / (1 + exp((V + 15) / 22.4))
Component rapid_delayed_rectifier_K_current_xr_gate
  values: xr = 3.296e-05
  alpha_xr = {0.0015 if abs(V + 14.1) < 1e-10; otherwise 0.0003 * (V + 14.1) / (1 - exp((V + 14.1) / (-5)))}
  beta_xr = {0.000378361 if abs(V - 3.3328) < 1e-10; otherwise 7.3898e-05 * (V - 3.3328) / (exp((V - 3.3328) / 5.1237) - 1)}
  tau_xr = (alpha_xr + beta_xr)^(-1)
  xr_infinity = (1 + exp((V + 14.1) / (-6.5)))^(-1)
  d(xr)/dtime = (xr_infinity - xr) / tau_xr
Component slow_delayed_rectifier_K_current
  values: g_Ks = 0.129412 nanoS per picoF
  i_Ks = Cm * g_Ks * xs^2 * (V - E_K)
Component slow_delayed_rectifier_K_current_xs_gate
  values: xs = 0.01869
  alpha_xs = {0.00068 if abs(V - 19.9) < 1e-10; otherwise 4e-05 * (V - 19.9) / (1 - exp((V - 19.9) / (-17)))}
  beta_xs = {0.000315 if abs(V - 19.9) < 1e-10; otherwise 3.5e-05 * (V - 19.9) / (exp((V - 19.9) / 9) - 1)}
  tau_xs = 0.5 * (alpha_xs + beta_xs)^(-1)
  xs_infinity = (1 + exp((V - 19.9) / (-12.7)))^(-0.5)
  d(xs)/dtime = (xs_infinity - xs) / tau_xs
Component L_type_Ca_channel
  values: g_Ca_L = 0.12375 nanoS per picoF
  i_Ca_L = Cm * g_Ca_L * d * f * f_Ca * (V - 65)
Component L_type_Ca_channel_d_gate
  values: d = 0.0001367
  d_infinity = (1 + exp((V + 10) / (-8)))^(-1)
  tau_d = {4.579 / (1 + exp((V + 10) / (-6.24))) if abs(V + 10) < 1e-10; otherwise (1 - exp((V + 10) / (-6.24))) / (0.035 * (V + 10) * (1 + exp((V + 10) / (-6.24))))}
  d(d)/dtime = (d_infinity - d) / tau_d
Component L_type_Ca_channel_f_gate
  values: f = 0.9996
  f_infinity = exp((-(V + 28)) / 6.9) / (1 + exp((-(V + 28)) / 6.9))
  tau_f = 9 * (0.0197 * exp((-0.0337^2) * (V + 10)^2) + 0.02)^(-1)
  d(f)/dtime = (f_infinity - f) / tau_f
Component L_type_Ca_channel_f_Ca_gate
  values: f_Ca = 0.7755
  f_Ca_infinity = (1 + Ca_i / 0.00035)^(-1)
  tau_f_Ca = 2
  d(f_Ca)/dtime = (f_Ca_infinity - f_Ca) / tau_f_Ca
Component sodium_potassium_pump
  values: Km_Na_i = 10 millimolar, Km_K_o = 1.5 millimolar, i_NaK_max = 0.599339 picoA per picoF
  sigma = 1 / 7 * (exp(Na_o / 67.3) - 1)
  f_NaK = (1 + 0.1245 * exp((-0.1) * F * V / (R * T)) + 0.0365 * sigma * exp((-F) * V / (R * T)))^(-1)
  i_NaK = Cm * i_NaK_max * f_NaK * 1 / (1 + (Km_Na_i / Na_i)^1.5) * K_o / (K_o + Km_K_o)
Component background_currents
  values: g_B_Na = 0.000674438 nanoS per picoF, g_B_Ca = 0.001131 nanoS per picoF, g_B_K = 0 nanoS per picoF
  E_Ca = R * T / (2 * F) * ln(Ca_o / Ca_i)
  i_B_Na = Cm * g_B_Na * (V - E_Na)
  i_B_Ca = Cm * g_B_Ca * (V - E_Ca)
  i_B_K = Cm * g_B_K * (V - E_K)
Component Na_Ca_exchanger_current
  values: I_NaCa_max = 1600 picoA per picoF, K_mNa = 87.5 millimolar, K_mCa = 1.38 millimolar, K_sat = 0.1, gamma = 0.35
  i_NaCa = Cm * I_NaCa_max * (exp(gamma * F * V / (R * T)) * Na_i^3 * Ca_o - exp((gamma - 1) * F * V / (R * T)) * Na_o^3 * Ca_i) / ((K_mNa^3 + Na_o^3) * (K_mCa + Ca_o) * (1 + K_sat * exp((gamma - 1) * V * F / (R * T))))
Component sarcolemmal_calcium_pump_current
  values: i_CaP_max = 0.275 picoA per picoF
  i_CaP = Cm * i_CaP_max * Ca_i / (0.0005 + Ca_i)
Component Ca_release_current_from_JSR
  values: K_rel = 30 per millisecond
  Fn = 1000 * (1e-15 * V_rel * i_rel - 1e-15 / (2 * F) * (0.5 * i_Ca_L - 0.2 * i_NaCa))
  i_rel = K_rel * u^2 * v * w * (Ca_rel - Ca_i)
Component Ca_release_current_from_JSR_u_gate
  values: u = 2.35e-112
  tau_u = 8
  u_infinity = (1 + exp((-(Fn - 3.4175e-13)) / 1.367e-15))^(-1)
  d(u)/dtime = (u_infinity - u) / tau_u
Component Ca_release_current_from_JSR_v_gate
  values: v = 1
  tau_v = 1.91 + 2.09 * (1 + exp((-(Fn - 3.4175e-13)) / 1.367e-15))^(-1)
  v_infinity = 1 - (1 + exp((-(Fn - 6.835e-14)) / 1.367e-15))^(-1)
  d(v)/dtime = (v_infinity - v) / tau_v
Component Ca_release_current_from_JSR_w_gate
  values: w = 0.9992
  tau_w = {6 * 0.2 / 1.3 if abs(V - 7.9) < 1e-10; otherwise 6 * (1 - exp((-(V - 7.9)) / 5)) / ((1 + 0.3 * exp((-(V - 7.9)) / 5)) * 1 * (V - 7.9))}
  w_infinity = 1 - (1 + exp((-(V - 40)) / 17))^(-1)
  d(w)/dtime = (w_infinity - w) / tau_w
Component transfer_current_from_NSR_to_JSR
  values: tau_tr = 180 millisecond
  i_tr = (Ca_up - Ca_rel) / tau_tr
Component Ca_uptake_current_by_the_NSR
  values: I_up_max = 0.005 millimolar per millisecond, K_up = 0.00092 millimolar
  i_up = I_up_max / (1 + K_up / Ca_i)
Component Ca_leak_current_by_the_NSR
  values: Ca_up_max = 15 millimolar
  i_up_leak = I_up_max * Ca_up / Ca_up_max
Component Ca_buffers
  values: CMDN_max = 0.05 millimolar, TRPN_max = 0.07 millimolar, CSQN_max = 10 millimolar, Km_CMDN = 0.00238 millimolar, Km_TRPN = 0.0005 millimolar, Km_CSQN = 0.8 millimolar
  Ca_CMDN = CMDN_max * Ca_i / (Ca_i + Km_CMDN)
  Ca_TRPN = TRPN_max * Ca_i / (Ca_i + Km_TRPN)
  Ca_CSQN = CSQN_max * Ca_rel / (Ca_rel + Km_CSQN)
Component intracellular_ion_concentrations
  values: Na_i = 11.17 millimolar, Ca_i = 0.0001013 millimolar, K_i = 139 millimolar, Ca_rel = 1.488 millimolar, Ca_up = 1.488 millimolar, V_cell = 20100 micrometre 3
  V_i = V_cell * 0.68
  V_rel = 0.0048 * V_cell
  V_up = 0.0552 * V_cell
  d(Na_i)/dtime = ((-3) * i_NaK - (3 * i_NaCa + i_B_Na + i_Na)) / (V_i * F)
  d(K_i)/dtime = (2 * i_NaK - (i_K1 + i_to + i_Kur + i_Kr + i_Ks + i_B_K)) / (V_i * F)
  d(Ca_i)/dtime = B1 / B2
  B1 = (2 * i_NaCa - (i_CaP + i_Ca_L + i_B_Ca)) / (2 * V_i * F) + (V_up * (i_up_leak - i_up) + i_rel * V_rel) / V_i
  B2 = 1 + TRPN_max * Km_TRPN / (Ca_i + Km_TRPN)^2 + CMDN_max * Km_CMDN / (Ca_i + Km_CMDN)^2
  d(Ca_up)/dtime = i_up - (i_up_leak + i_tr * V_rel / V_up)
  d(Ca_rel)/dtime = (i_tr - i_rel) * (1 + CSQN_max * Km_CSQN / (Ca_rel + Km_CSQN)^2)^(-1)
Component standard_ionic_concentrations
  values: Na_o = 140 millimolar, Ca_o = 1.8 millimolar, K_o = 5.4 millimolar

This is Mathematical Model Of A Human Atrial Action Potential, 1998 (CellML model, repository pypi-data/pypi-mirror-324).

Publication: PMID 9688927

This model has been validated by Penny Noble of Oxford University and is known to run in COR and PCEnv.
ValidateCellML verifies this model as valid CellML, but detects unit inconsistencies.
The ionic mechanisms underlying many important properties of the human atrial action potential are poorly understood. Using specific formulations of the K+, Na+ and Ca2+ currents based on experimental data recorded from human atrial myocytes, along with representations of pump, exchange and background currents, Marc Courtemanche, Rafael J. Ramirez and Stanley Nattel developed a mathematical model of the action potential (see the figure below).
This mathematical model builds mostly on the classical work of Luo and Rudy (see The Luo-Rudy Ventricular Model II (dynamic), 1994). Courtemanche et al effectively develop a working model of the human atrial action potential from the Luo-Rudy model which is based on guinea pig ventricular cells. Their primary goal was to develop a useful model of the action potential from which they could gain insights into experimental observations made on human atrial cells and tissues and make predictions regarding the behaviour of these cells under previously untested conditions
The complete original paper reference is cited below:
Ionic mechanisms underlying human atrial action potential properties: insights from a mathematical model, Marc Courtemanche, Rafael J. Ramirez and Stanley Nattel, 1998, American Journal of Physiology , 275, H301-H321. PubMed ID: 9688927